Hypothetical model
The cryptic lncRNA-encoded microprotein TPM3P9 drives oncogenic RNA splicing and tumorigenesis. Kun Meng, et al. Signal Transduct Target Ther. 2025;10(NA). PMC11770092, F9

Hypothetical model. The microprotein TPM3P9 encoded by lncRNA-TPM3P9, is a tumor-promoting protein that drives kidney cancer proliferation. TPM3P9 interacts with the N-terminus of the RNA-binding protein RBM4, inhibiting RBM4’s regulatory effect on exon 13 skipping in TCF7L2 pre-mRNA, thereby facilitating the formation of the TCF7L2-L variant. TCF7L2-L further binds to the transcription factor SAM68 to promote the transcription of RELB, and thus activating the NF-κB signaling pathway and enhancing ccRCC cell proliferation. The diagram was edited using Adobe Illustrator

Text mining of the figure suggests these Homo sapiens genes: TPM3P9, RBM4, RELB
